Published model T_Maritima: Mannitol Metabolism
Organism: Thermotoga maritima MSB8
2 reactions and 1 gene.
The model file names no subsystems; reactions are grouped by the subsystem or pathway that their identifiers have in BiGG, VMH, KEGG or MetaCyc, so a group may be only a fragment of its pathway.

1. mannitol dehydrogenase (fructose) (MNLDH2), EC 1.1.1.11, 1.1.1.67
   D-Mannitol + NAD+ -> D-Fructose + H+ + NADH  (cytoplasm)

2. mannitol dehydrogenase (MNLDHr), EC 1.1.1.255
   D-Mannitol + NAD+ <-> H+ + D-Mannose + NADH  (cytoplasm)
   Genes: TM_0298